Synthetic Optimization and MAPK Pathway Activation Anticancer Mechanism of Polyisoprenylated Cysteinyl Amide Inhibitors
PMC8616522
